Organism: Homo sapiens
Source: CORUM
Purification: anti tag coimmunoprecipitation
Reference: PMID 15989956

Subunits (3):
- CDKN2A (cyclin dependent kinase inhibitor 2A): Tumor suppressor ARF
- HUWE1 (HECT, UBA and WWE domain containing E3 ubiquitin protein ligase 1): E3 ubiquitin-protein ligase HUWE1
- NPM1 (nucleophosmin 1): Nucleophosmin

Complex: ARF-Mule complex
ARF is an inhibitor of the ARF-BP1 protein-ubiquitin ligase.
Synonyms: ARF-BP1-ARF-NPM1 complex
Functions: protein binding; nucleus
